(E)-3-diazocoumarate + NADPH = N2 + (E)-4-coumarate + NADP(+)
Rhea reaction RHEA:79959

Left side:
- (E)-3-diazocoumarate: CHEBI:229673; formula C9H6N2O3, charge 0; SMILES N=[N+]=C1C=C(/C=C/C(=O)[O-])C=CC1=O
- NADPH [NADPH(4−)]: CHEBI:57783; formula C21H26N7O17P3, charge -4; SMILES NC(=O)C1=CN([C@@H]2O[C@H](COP(=O)([O-])OP(=O)([O-])OC[C@H]3O[C@@H](n4cnc5c(N)ncnc54)[C@H](OP(=O)([O-])[O-])[C@@H]3O)[C@@H](O)[C@H]2O)C=CC1
Right side:
- N2 [dinitrogen]: CHEBI:17997; formula N2, charge 0; SMILES N#N
- (E)-4-coumarate [trans-4-coumarate]: CHEBI:12876; formula C9H7O3, charge -1; SMILES O=C([O-])/C=C/c1ccc(O)cc1
- NADP(+) [NADP(3−)]: CHEBI:58349; formula C21H25N7O17P3, charge -3; SMILES NC(=O)c1ccc[n+]([C@@H]2O[C@H](COP(=O)([O-])OP(=O)([O-])OC[C@H]3O[C@@H](n4cnc5c(N)ncnc54)[C@H](OP(=O)([O-])[O-])[C@@H]3O)[C@@H](O)[C@H]2O)c1
Reaction SMILES (left to right): N=[N+]=C1C=C(/C=C/C(=O)[O-])C=CC1=O.NC(=O)C1=CN([C@@H]2O[C@H](COP(=O)([O-])OP(=O)([O-])OC[C@H]3O[C@@H](N4C=NC5=C4N=CN=C5N)[C@H](OP(=O)([O-])[O-])[C@@H]3O)[C@@H](O)[C@H]2O)C=CC1>>N#N.O=C([O-])/C=C/C1=CC=C(O)C=C1.NC(=O)C1=CC=C[N+]([C@@H]2O[C@H](COP(=O)([O-])OP(=O)([O-])OC[C@H]3O[C@@H](N4C=NC5=C4N=CN=C5N)[C@H](OP(=O)([O-])[O-])[C@@H]3O)[C@@H](O)[C@H]2O)=C1
Status: approved, chemically balanced.
Cross-references: MetaCyc RXN-24104

Enzymes curated in Swiss-Prot (1 proteins, 1 organisms):
- Streptomyces sp: avaA7, 3-diazoavenalumate denitrifying reductase (P0DXD9; experimental; PMID:36115045)

Literature: PMID:36115045
